Organism: Photorhabdus laumondii subsp. laumondii (strain DSM 15139 / CIP 105565 / TT01) (Photorhabdus luminescens subsp. laumondii)

Sub-pathway: 5-aminolevulinate from L-glutamyl-tRNA(Glu)
Step 1 of 2: Glutamyl-tRNA reductase, gene hemA (plu2069), UniProt Q7N587, EC 1.2.1.70
  (S)-4-amino-5-oxopentanoate + tRNA(Glu) + NADP(+) = L-glutamyl-tRNA(Glu) + NADPH + H(+) [RHEA:12344]
  Function: Catalyzes the NADPH-dependent reduction of glutamyl-tRNA(Glu) to glutamate 1-semialdehyde (GSA).
  Evidence for the pathway: by sequence model
Step 2 of 2: Glutamate-1-semialdehyde 2,1-aminomutase, gene hemL (plu0902), UniProt Q7N845, EC 5.4.3.8
  (S)-4-amino-5-oxopentanoate = 5-aminolevulinate [RHEA:14265]
  Cofactors: pyridoxal 5'-phosphate
  Location: Cytoplasm
  Evidence for the pathway: by sequence model

Sub-pathway: coproporphyrinogen-III from 5-aminolevulinate
Step 2 of 4: Porphobilinogen deaminase, gene hemC (plu4644), UniProt Q7MYN1, EC 2.5.1.61
  4 porphobilinogen + H2O = hydroxymethylbilane + 4 NH4(+) [RHEA:13185]
  Cofactors: dipyrromethane
  Evidence for the pathway: by sequence model
Step 4 of 4: Uroporphyrinogen decarboxylase, gene hemE (plu0489), UniProt Q7N960, EC 4.1.1.37
  uroporphyrinogen III + 4 H(+) = coproporphyrinogen III + 4 CO2 [RHEA:19865]
  Location: Cytoplasm
  Evidence for the pathway: by sequence model

Sub-pathway: protoporphyrinogen-IX from coproporphyrinogen-III (O2 route)
Step 1 of 1: Oxygen-dependent coproporphyrinogen-III oxidase, gene hemF (plu1383), UniProt Q7N6Z9, EC 1.3.3.3
  coproporphyrinogen III + O2 + 2 H(+) = protoporphyrinogen IX + 2 CO2 + 2 H2O [RHEA:18257]
  Cofactors: a divalent metal cation
  Location: Cytoplasm
  Function: Involved in the heme biosynthesis. Catalyzes the aerobic oxidative decarboxylation of propionate groups of rings A and B of coproporphyrinogen-III to yield the vinyl groups in protoporphyrinogen-IX.
  Evidence for the pathway: by sequence model

Pathway: protoporphyrin-IX biosynthesis (porphyrin-containing compound metabolism) in Photorhabdus laumondii subsp. laumondii (strain DSM 15139 / CIP 105565 / TT01) (Photorhabdus luminescens subsp. laumondii).
